A KEGG ortholog group

## Reactions catalysed
beta-Alanine + 2-Oxoglutarate <=> 3-Oxopropanoate + L-Glutamate (R00908)
4-Aminobutanoate + 2-Oxoglutarate <=> Succinate semialdehyde + L-Glutamate (R01648)
5-Aminopentanoate + 2-Oxoglutarate <=> 5-Oxopentanoate + L-Glutamate (R02274)
L-3-Aminoisobutanoate + 2-Oxoglutarate <=> (S)-Methylmalonate semialdehyde + L-Glutamate (R04188)

## Pathways
Alanine, aspartate and glutamate metabolism (map00250)
Valine, leucine and isoleucine degradation (map00280)
Lysine degradation (map00310)
beta-Alanine metabolism (map00410)
Propanoate metabolism (map00640)
Butanoate metabolism (map00650)
Metabolic pathways (map01100)
Microbial metabolism in diverse environments (map01120)

## Modules
GABA (gamma-Aminobutyrate) shunt (M00027)
Lysine degradation, bacteria, L-lysine => succinate (M00956)
Lysine degradation, bacteria, L-lysine => glutarate => succinate/acetyl-CoA (M00957)

## Functional classification
KEGG Orthology (KO) > Brite Hierarchies > Protein families: metabolism > Amino acid related enzymes
Enzymes > 2. Transferases > 2.6  Transferring nitrogenous groups > 2.6.1  Transaminases > 2.6.1.19  4-aminobutyrate---2-oxoglutarate transaminase
Enzymes > 2. Transferases > 2.6  Transferring nitrogenous groups > 2.6.1  Transaminases > 2.6.1.22  (S)-3-amino-2-methylpropionate transaminase
Enzymes > 2. Transferases > 2.6  Transferring nitrogenous groups > 2.6.1  Transaminases > 2.6.1.48  5-aminovalerate transaminase
Amino acid related enzymes > Aminotransferase (transaminase) > Class III

This ortholog is 4-aminobutyrate aminotransferase / (S)-3-amino-2-methylpropionate transaminase / 5-aminovalerate transaminase.
KEGG ortholog K07250
Symbol: gabT
EC: 2.6.1.19, 2.6.1.22, 2.6.1.48

## Genes in model organisms
Escherichia coli K-12 MG1655: gabT
Bacillus subtilis subsp. subtilis 168: gabT
Mycobacterium tuberculosis H37Rv: gabT

## Cross-references
COG: COG0160 COG4992
GO: 0003867 0047298 0047589

## References
Schneider BL et al. The Escherichia coli gabDTPC operon: specific gamma-aminobutyrate catabolism and nonspecific induction. J Bacteriol 184:6976-86 (2002) doi:10.1128/JB.184.24.6976-6986.2002
Knorr S et al. Widespread bacterial lysine degradation proceeding via glutarate and L-2-hydroxyglutarate. Nat Commun 9:5071 (2018) doi:10.1038/s41467-018-07563-6
